Caption: Putative gene function in ascorbate homeostasis and Al tolerance. Al tolerance-associated genes are represented by white numbers* in the dark blue boxes (numbers in black are other genes of the same type associated with Al stress). Genes associated with Al stress responses are in black boxes. Box 1) The normal process of cell wall loosening is promoted by the production of hydroxyl radicals (•OH) to break glycosidic linkages (sugar-sugar). The hydroxyl radicals are produced non-enzymatically by the Fenton chemistry in the presence of Cu2+, H2O2 and ascorbate which serves as electron donor (the three molecules are in grey boxes). In the apoplasm, ascorbate (ASC) is transformed to monodehydroascorbate (MDHA + e-) and a free electron is used to reduce the Cu2+ to Cu+ (needed for the Fenton reaction). An ascorbate oxido-reductase (ASC ox-red), or other plasma membrane transporters may be involved in the regeneration of apoplasmic ASC. Cytoplasmic ASC and NADH are needed to maintain the level of ASC in both compartments. Al (red box) was shown to block a redox reaction (electron transfer) [] suggesting that it interferes either with the electron transfer from the cytoplasm to ASC (regeneration) or from ascorbate to Cu2+ (utilization). The diverted electron may generate different ROS molecules that will cause oxidative stress and trigger a redox response and the induction of various genes. Box 2) A slower regeneration of ASC could lead to its degradation and to the accumulation of oxalate. The induction of oxalate oxidase can use this oxalate to maintain the production of H2O2 and support the Fenton reaction. If the apoplasmic ASC concentration decreases too much, H2O2 may not be used efficiently in the cell wall loosening process and will accumulate. This ROS can cause the oxidation of several targets including different cysteine-rich proteins associated with Al tolerance. GSTs associated with Al stress or tolerance can participate in the protection or repair of oxidized targets. Box 3) Mobilisation of phloem sugars and reduction in phosphate availability (Low Pi in green) caused by Al can also participate in gene regulation and stimulate alternative pathways to increase the availability of important metabolite precursors such as NADPH (in light grey) through the pentose-P pathway (G6P: Glucose-6 phosphate; G6PDH: glucose 6 phosphate dehydrogenase); and phosphate (F1,6BP, Fructose 1,6 bisphosphatase; PPi PFK: pyrophosphosphate dependent phosphofructokinase). Other alternative pathways are activated to maintain the Krebs cycle (PDH: pyruvate dehydrogenase, AOX: alternative oxidase) and to stimulate malate production (PEPC: phosphoenol pyruvate carboxylase; MDH: malate dehydrogenase). UDP-glucose can be used to generate ASC and NADH (arabinonolactone oxidase). Other genes such as ALMT1 or ABC transporters may be involved in Al chelation and transport to exclude Al. *: the numbers represent genes identified in this work; see Table 1 and Table 2. o: genes, enzyme activities or metabolite changes identified in other studies. For references, see text.
Paper: Identification of genes and pathways associated with aluminum stress and tolerance using transcriptome profiling of wheat near-isogenic lines. Mario Houde, et al. BMC Genomics. 2008;9:400-400. PMC2551624, Figure 3
Pathway figure: Putative gene function in ascorbate homeostasis and Al tolerance
